GnRH secretion - Homo sapiens (human)
KEGG pathway hsa04929
Organism: Homo sapiens (human) (Eukaryotes > Animals > Mammals > Primates)
Class: Organismal Systems > Endocrine system

Hypothalamic gonadotropin-releasing hormone (GnRH) neurons are key regulators of reproduction. They release GnRH into the portal circulation. In turn, GnRH stimulates the pituitary gland to secrete follicle-stimulating hormone and luteinizing hormone (LH) to regulate gonadal functions. Gonadal steroids provide feedback to regulate GnRH release. GnRH neurons express the kisspeptin receptor, GPR 54, and kisspeptins potently stimulate the release of GnRH by depolarising and inducing sustained action potential firing in GnRH neurons. It is also demonstrated that Kisspeptin-GPR54 system positively regulates the GnRH expression  with a time course consistent with activation of Akt and MAP kinase signaling pathways.

Interactions and regulation:
  CACNA1I/CACNA1H/CACNA1G is linked to TRPC1/TRPC4/TRPC5 (relation type not given).
  GABBR1/GABBR2 is linked to KCNJ3 group (KCNJ3, KCNJ5, KCNJ6, KCNJ9, KCNJ11) (relation type not given).
  Estradiol-17beta is linked to KISS1 (relation type not given).
  KISS1 is linked to KISS1R (relation type not given).
  KISS1R is linked to GNA11/GNAQ, PIK3CA group (PIK3CA, PIK3CB, PIK3CD, PIK3R1, PIK3R2, PIK3R3) and ARRB1/ARRB2 (relation type not given).
  GNA11/GNAQ is linked to PLCB1 group (PLCB1, PLCB2, PLCB3, PLCB4) (relation type not given).
  PLCB1 group is linked to Diacylglycerol and D-myo-Inositol 1,4,5-trisphosphate (relation type not given).
  Diacylglycerol is linked to PRKCA/PRKCB/PRKCG, TRPC1/TRPC4/TRPC5 and KCNJ3 group (relation type not given).
  PRKCA/PRKCB/PRKCG is linked to HRAS/KRAS/NRAS and KCNN1 group (KCNN1, KCNN2, KCNN3, KCNN4) (relation type not given).
  HRAS/KRAS/NRAS is linked to RAF1 (relation type not given).
  RAF1 is linked to MAP2K1/MAP2K2 (relation type not given).
  MAP2K1/MAP2K2 is linked to MAPK1/MAPK3 (relation type not given).
  MAPK1/MAPK3 is linked to GNRH1/GNRH2 (relation type not given).
  D-myo-Inositol 1,4,5-trisphosphate is linked to ITPR1/ITPR2/ITPR3 (relation type not given).
  ITPR1/ITPR2/ITPR3 is linked to Calcium cation (relation type not given).
  Calcium cation is linked to PRKCA/PRKCB/PRKCG (relation type not given).
  ARRB1/ARRB2 is linked to MAPK1/MAPK3 (relation type not given).
  PIK3CA group is linked to AKT3/AKT1/AKT2 (relation type not given).
  AKT3/AKT1/AKT2 is linked to GNRH1/GNRH2 (relation type not given).
  Testosterone is linked to KISS1 (relation type not given).
  Estradiol-17beta is linked to ESR2 and GPER1 (relation type not given).
  ESR2 is linked to CACNA1G, CACNA1H and CACNA1I (relation type not given).

Genes:
  AKT3 (10000): AKT serine/threonine kinase 3 [K04456; EC 2.7.11.1]
  CGA (1081): glycoprotein hormones, alpha polypeptide [K08522]
  P3R3URF-PIK3R3 (110117499): P3R3URF-PIK3R3 readthrough [K02649]
  AKT1 (207): AKT serine/threonine kinase 1 [K04456; EC 2.7.11.1]
  AKT2 (208): AKT serine/threonine kinase 2 [K04456; EC 2.7.11.1]
  ESR2 (2100): estrogen receptor 2 [K08551]
  PLCB1 (23236): phospholipase C beta 1 [K05858; EC 3.1.4.11]
  GABBR1 (2550): gamma-aminobutyric acid type B receptor subunit 1 [K04615]
  GNA11 (2767): G protein subunit alpha 11 [K04635]
  GNAQ (2776): G protein subunit alpha q [K04634]
  GNRH1 (2796): gonadotropin releasing hormone 1 [K05252]
  GNRH2 (2797): gonadotropin releasing hormone 2 [K05252]
  GPER1 (2852): G protein-coupled estrogen receptor 1 [K04246]
  HRAS (3265): HRas proto-oncogene, GTPase [K02833]
  HCN1 (348980): hyperpolarization activated cyclic nucleotide gated potassium channel 1 [K04954]
  ITPR1 (3708): inositol 1,4,5-trisphosphate receptor type 1 [K04958]
  ITPR2 (3709): inositol 1,4,5-trisphosphate receptor type 2 [K04959]
  ITPR3 (3710): inositol 1,4,5-trisphosphate receptor type 3 [K04960]
  KCNJ3 (3760): potassium inwardly rectifying channel subfamily J member 3 [K04997]
  KCNJ5 (3762): potassium inwardly rectifying channel subfamily J member 5 [K04999]
  KCNJ6 (3763): potassium inwardly rectifying channel subfamily J member 6 [K05000]
  KCNJ9 (3765): potassium inwardly rectifying channel subfamily J member 9 [K05002]
  KCNJ11 (3767): potassium inwardly rectifying channel subfamily J member 11 [K05004]
  KCNN1 (3780): potassium calcium-activated channel subfamily N member 1 [K04942]
  KCNN2 (3781): potassium calcium-activated channel subfamily N member 2 [K04943]
  KCNN3 (3782): potassium calcium-activated channel subfamily N member 3 [K04944]
  KCNN4 (3783): potassium calcium-activated channel subfamily N member 4 [K04945]
  KISS1 (3814): KiSS-1 metastasis suppressor [K23140]
  KRAS (3845): KRAS proto-oncogene, GTPase [K07827]
  LHB (3972): luteinizing hormone subunit beta [K08521]
  ARRB1 (408): arrestin beta 1 [K04439]
  ARRB2 (409): arrestin beta 2 [K04439]
  NRAS (4893): NRAS proto-oncogene, GTPase [K07828]
  PIK3CA (5290): phosphatidylinositol-4,5-bisphosphate 3-kinase catalytic subunit alpha [K00922; EC 2.7.1.153]
  PIK3CB (5291): phosphatidylinositol-4,5-bisphosphate 3-kinase catalytic subunit beta [K00922; EC 2.7.1.153]
  PIK3CD (5293): phosphatidylinositol-4,5-bisphosphate 3-kinase catalytic subunit delta [K00922; EC 2.7.1.153]
  PIK3R1 (5295): phosphoinositide-3-kinase regulatory subunit 1 [K02649]
  PIK3R2 (5296): phosphoinositide-3-kinase regulatory subunit 2 [K02649]
  PLCB2 (5330): phospholipase C beta 2 [K05858; EC 3.1.4.11]
  PLCB3 (5331): phospholipase C beta 3 [K05858; EC 3.1.4.11]
  PLCB4 (5332): phospholipase C beta 4 [K05858; EC 3.1.4.11]
  PRKCA (5578): protein kinase C alpha [K02677; EC 2.7.11.13]
  PRKCB (5579): protein kinase C beta [K02677, K19662; EC 2.7.11.13, 2.7.11.13]
  PRKCG (5582): protein kinase C gamma [K02677, K19663; EC 2.7.11.13, 2.7.11.13]
  MAPK1 (5594): mitogen-activated protein kinase 1 [K04371; EC 2.7.11.24]
  MAPK3 (5595): mitogen-activated protein kinase 3 [K04371; EC 2.7.11.24]
  MAP2K1 (5604): mitogen-activated protein kinase kinase 1 [K04368; EC 2.7.12.2]
  MAP2K2 (5605): mitogen-activated protein kinase kinase 2 [K04369; EC 2.7.12.2]
  HCN3 (57657): hyperpolarization activated cyclic nucleotide gated potassium channel 3 [K04956]
  RAF1 (5894): Raf-1 proto-oncogene, serine/threonine kinase [K04366; EC 2.7.11.1]
  HCN2 (610): hyperpolarization activated cyclic nucleotide gated potassium and sodium channel 2 [K04955]
  SPP1 (6696): secreted phosphoprotein 1 [K06250]
  TRPC1 (7220): transient receptor potential cation channel subfamily C member 1 [K04964]
  TRPC4 (7223): transient receptor potential cation channel subfamily C member 4 [K04967]
  TRPC5 (7224): transient receptor potential cation channel subfamily C member 5 [K04968]
  CACNA1C (775): calcium voltage-gated channel subunit alpha1 C [K04850]
  CACNA1D (776): calcium voltage-gated channel subunit alpha1 D [K04851]
  CACNA1F (778): calcium voltage-gated channel subunit alpha1 F [K04853]
  CACNA1S (779): calcium voltage-gated channel subunit alpha1 S [K04857]
  KISS1R (84634): KISS1 receptor [K08374]
  PIK3R3 (8503): phosphoinositide-3-kinase regulatory subunit 3 [K02649]
  CACNA1I (8911): calcium voltage-gated channel subunit alpha1 I [K04856]
  CACNA1H (8912): calcium voltage-gated channel subunit alpha1 H [K04855]
  CACNA1G (8913): calcium voltage-gated channel subunit alpha1 G [K04854]
  GABBR2 (9568): gamma-aminobutyric acid type B receptor subunit 2 [K04615]

Compounds on the reference map, across all species:
Calcium cation; Diacylglycerol; Potassium cation; 4-Aminobutanoate; Testosterone; Estradiol-17beta; D-myo-Inositol 1,4,5-trisphosphate; Sodium cation; 1-Phosphatidyl-D-myo-inositol 4,5-bisphosphate

Network elements:
  KISS1-KISS1R-PLCB-PKC signaling pathway (N00869): KISS1 -> KISS1R -> (GNAQ,GNA11) -> PLCB -> (Ca2+,DAG) -> PKC

Related pathways:
  MAPK signaling pathway; Calcium signaling pathway; PI3K-Akt signaling pathway; GnRH signaling pathway; Ovarian steroidogenesis; Estrogen signaling pathway

References:
  Ronnekleiv OK and Kelly MJ. Kisspeptin excitation of GnRH neurons. Adv Exp Med Biol 784:113-31 (2013) doi:10.1007/978-1-4614-6199-9_6
  Beltramo M et al. Cellular mechanisms and integrative timing of neuroendocrine control of GnRH secretion by kisspeptin. Mol Cell Endocrinol 382:387-399 (2014) doi:10.1016/j.mce.2013.10.015
  Oakley AE et al. Kisspeptin signaling in the brain. Endocr Rev 30:713-43 (2009) doi:10.1210/er.2009-0005
  Pinilla L et al. Kisspeptins and reproduction: physiological roles and regulatory mechanisms. Physiol Rev 92:1235-316 (2012) doi:10.1152/physrev.00037.2010
  d'Anglemont de Tassigny X and Colledge WH. The role of kisspeptin signaling in reproduction. Physiology (Bethesda) 25:207-17 (2010) doi:10.1152/physiol.00009.2010
  Tena-Sempere M. Kisspeptin signaling in the brain: recent developments and future challenges. Mol Cell Endocrinol 314:164-9 (2010) doi:10.1016/j.mce.2009.05.004
  Colledge WH. Kisspeptins and GnRH neuronal signalling. Trends Endocrinol Metab 20:115-21 (2009) doi:10.1016/j.tem.2008.10.005
  Roa J et al. Kisspeptins and the control of gonadotropin secretion in male and female rodents. Peptides 30:57-66 (2009) doi:10.1016/j.peptides.2008.08.009
  Piet R et al. Electrical properties of kisspeptin neurons and their regulation of GnRH neurons. Front Neuroendocrinol 36:15-27 (2015) doi:10.1016/j.yfrne.2014.05.006
  Zhang C et al. Kisspeptin activation of TRPC4 channels in female GnRH neurons requires PIP2 depletion and cSrc kinase activation. Endocrinology 154:2772-83 (2013) doi:10.1210/en.2013-1180
  Ronnekleiv OK et al. Regulation of endogenous conductances in GnRH neurons by estrogens. Brain Res 1364:25-34 (2010) doi:10.1016/j.brainres.2010.08.096
  Ronnekleiv OK et al. Kisspeptin and Gonadotropin-Releasing Hormone Neuronal Excitability: Molecular Mechanisms Driven by 17beta-Estradiol. Neuroendocrinology 102:184-93 (2015) doi:10.1159/000370311
  Zhang XB and Spergel DJ. Kisspeptin inhibits high-voltage activated Ca2+ channels in GnRH neurons via multiple Ca2+ influx and release pathways. Neuroendocrinology 96:68-80 (2012) doi:10.1159/000335985
  Novaira HJ et al. Kisspeptin increases GnRH mRNA expression and secretion in GnRH secreting neuronal cell lines. Mol Cell Endocrinol 311:126-34 (2009) doi:10.1016/j.mce.2009.06.011
  Glanowska KM and Moenter SM. Differential regulation of GnRH secretion in the preoptic area (POA) and the median eminence (ME) in male mice. Endocrinology 156:231-41 (2015) doi:10.1210/en.2014-1458
  Szereszewski JM et al. GPR54 regulates ERK1/2 activity and hypothalamic gene expression in a Galpha(q/11) and beta-arrestin-dependent manner. PLoS One 5:e12964 (2010) doi:10.1371/journal.pone.0012964
  Zhang C et al. 17Beta-estradiol regulation of T-type calcium channels in gonadotropin-releasing hormone neurons. J Neurosci 29:10552-62 (2009) doi:10.1523/JNEUROSCI.2962-09.2009
  Terasaka T et al. Mutual interaction of kisspeptin, estrogen and bone morphogenetic protein-4 activity in GnRH regulation by GT1-7 cells. Mol Cell Endocrinol 381:8-15 (2013) doi:10.1016/j.mce.2013.07.009
  Radovick S et al. Estrogenic regulation of the GnRH neuron. Front Endocrinol (Lausanne) 3:52 (2012) doi:10.3389/fendo.2012.00052
  Dungan HM et al. Minireview: kisspeptin neurons as central processors in the regulation of gonadotropin-releasing hormone secretion. Endocrinology 147:1154-8 (2006) doi:10.1210/en.2005-1282
  Kato M et al. The SK channel blocker apamin inhibits slow afterhyperpolarization currents in rat gonadotropin-releasing hormone neurones. J Physiol 574:431-42 (2006) doi:10.1113/jphysiol.2006.110155
  Zhang C et al. Kisspeptin inhibits a slow afterhyperpolarization current via protein kinase C and reduces spike frequency adaptation in GnRH neurons. Am J Physiol Endocrinol Metab 304:E1237-44 (2013) doi:10.1152/ajpendo.00058.2013
